MNXR172901: trans-aconitate 3-methyltransferase

Reaction: S-adenosyl-L-homocysteine (MNXM1102167) + Unknown (MNXM1104963) = (S)-S-adenosyl-L-methionine (MNXM1363766) + (2S,3R)-3-Isopropylmalate (MNXM819780)
Not balanced or not checked.
Compounds:
- S-adenosyl-L-homocysteine (MNXM1102167; chebi:57856), C14H20N6O5S, charge 0, SMILES NC1=NC=NC2=C1N=CN2[C@@H]1O[C@H](CSCC[C@H]([NH3+])C(=O)[O-])[C@@H](O)[C@H]1O
- Unknown (MNXM1104963; sabiorkM:7)
- (S)-S-adenosyl-L-methionine (MNXM1363766; chebi:142094), C15H23N6O5S, charge 1, SMILES C[S@@+](CC[C@H]([NH3+])C(=O)[O-])C[C@H]1O[C@@H](N2C=NC3=C2N=CN=C3N)[C@H](O)[C@@H]1O
- (2S,3R)-3-Isopropylmalate (MNXM819780; sabiorkM:31179), C7H10O5, charge -2, SMILES CC(C)[C@@H](C(=O)[O-])[C@H](O)C(=O)[O-]
EC numbers: 2.1.1.145 (trans-aconitate 3-methyltransferase)

The same reaction in each source database:
- SABIO-RK 15128: S-Adenosyl-L-methionine + (2S,3R)-3-Isopropylmalate = Unknown + S-Adenosyl-L-homocysteine
